LINC00260 (Homo sapiens): relations recorded in Comparative Toxicogenomics Database

LINC00260 is affected by aflatoxin B1 [PMID 27153756]; valproic acid [PMID 29154799].